ModelSEED model template for Gram-negative bacteria, version 7. Each reaction is followed by the functional roles that bring it into a model.

O2 + H2O2 => 2 H+ + 2 O2- (rxn00206; conditional)
  requires: Manganese superoxide dismutase (EC 1.15.1.1) OR Superoxide dismutase [Fe] (EC 1.15.1.1) OR Superoxide dismutase [Cu-Zn] precursor (EC 1.15.1.1) OR Superoxide dismutase [Mn] (EC 1.15.1.1) OR Superoxide dismutase [Cu-Zn] (EC 1.15.1.1) OR superoxide dismutase [Fe-Zn] (EC 1.15.1.1) OR Superoxide dismutase [Mn/Fe] (EC 1.15.1.1)

The pathway above is Dormancy and Sporulation.